ispG-sroE
Escherichia coli K-12 MG1655, RegulonDB 14.5

Location: 2640595-2641804, reverse strand
Promoter sequences: the transcription start is the capital letter

Genes in order:
1. ispG (b2515): (E)-4-hydroxy-3-methylbut-2-enyl-diphosphate synthase (flavodoxin)
2. sroE (b4761): small RNA SroE

Transcription units:
- ispG, sroE. Strong evidence, PMID 14602901.
